FRT2 (SGD:S000000026)
GO-CAM causal activity model. Organism: Saccharomyces cerevisiae S288C.

Annotated activities:
- FRT2 acts in cellular response to alkaline pH [mutant phenotype: PMID 15189990]
- FRT2 acts in cellular response to salt stress [mutant phenotype: PMID 15189990]
- FRT2 has no recorded molecular function [no data found: GO_REF:0000015]
Other statements:
- FRT2 (located in endoplasmic reticulum) [direct assay: PMID 15189990]